Source: MetaCyc pathway diagram

Processes:
1. phenazine-1-carboxylate + SAM => SAH + 5-methylphenazine-1-carboxylate
   catalysed by: PhzM
2. O2 + 5-methylphenazine-1-carboxylate + NADH + 2 H+ => pyocyanin + H2O + NAD+ + CO2
   catalysed by: PhzS

The pathway described above is: pyocyanin biosynthesis

Identifier: PWY-6666
